Organism: Homo sapiens
Source: DisGeNet, disease

Members (11):
- ABCA12, ABCB5, ABCD2, ABLIM2, ACACB, ACOT9, ADA, ADAM11, ADAM19, EPHA3, SYDE1

Category: Pancreatic Ductal Adenocarcinoma